Pathway figure: A schematic diagram illustrating the proposed mechanism of AR‐CD44‐SOX2 signaling
Paper: Androgen receptor expression reduces stemness characteristics of prostate cancer cells (PC3) by repression of CD44 and SOX2. Deepa Srinivasan, et al. J Cell Biochem. 2019 Feb;120(2):2413-2428. PMC6411465, F9
Text mining of the figure suggests these Homo sapiens genes: CD44, AR, SOX2

Caption: A schematic diagram illustrating the proposed mechanism of AR‐CD44‐SOX2 signaling. Purple highlights CD44‐SOX2 pathway leading to EMT and hence migration. Red highlights AR expression downregulates not only the expression of CD44 and SOX2 but also the processes of EMT and migration in prostate cancer PC3 cells. AR, androgen receptor; CD44, cluster of differentiation 44; EMT, epithelial‐mesenchymal transition; SOX2, sex‐determining region Y (SRY)‐box 2
